Minimal residual disease in EGFR-mutant non-small-cell lung cancer
Minimal residual disease in EGFR-mutant non-small-cell lung cancer. Nathan T. Bain, et al. Front Oncol. 2022;12:1002714. PMC9533094, F1

Cell signalling pathways implicated in EGFR-mutant non-small-cell lung cancer including downstream signalling of EGFR receptor via the PI3K-AKT pathway (green) and MAPK pathway (green) and the YAP/TEAD hippo signalling pathway downstream of Merlin/NF2. Both pathways converge on the apoptosis pathway.

Possible Homo sapiens genes, matched automatically to the figure's text: MST1, LATS1, LATS2, NF2, PDK1, MTOR, EGFR
